Listeria monocytogenes 10403S: enzymatic reactions outside pathways, EC 1.8

Source: 10403s_RastCyc

Reactions:
- an organic hydroperoxide + NADH + H+ => an alcohol + H2O + NAD+ (EC 1.8.1; R4-RXN)
   enzyme: Alkyl hydroperoxide reductase subunit C-like protein, encoded by LMRG_01363
- dihydrolipoamide + NAD+ <=> H+ + lipoamide + NADH (EC 1.8.1.4; DIHYDLIPOXN-RXN)
   enzyme: Dihydrolipoamide dehydrogenase of pyruvate dehydrogenase complex (EC 1.8.1.4), encoded by LMRG_00517
   enzyme: Dihydrolipoamide dehydrogenase of branched-chain alpha-keto acid dehydrogenase (EC 1.8.1.4), encoded by LMRG_00821
- a [2-oxoglutarate dehydrogenase E2 protein] N6-dihydrolipoyl-L-lysine + NAD+ <=> a [2-oxoglutarate dehydrogenase E2 protein] N6-lipoyl-L-lysine + NADH + H+ (EC 1.8.1.4; RXN-7716)
   enzyme: Dihydrolipoamide dehydrogenase of branched-chain alpha-keto acid dehydrogenase (EC 1.8.1.4), encoded by LMRG_00821
   enzyme: Dihydrolipoamide dehydrogenase of pyruvate dehydrogenase complex (EC 1.8.1.4), encoded by LMRG_00517
- a [protein]-L-methionine + an oxidized thioredoxin + H2O <=> a protein-L-methionine-(S)-S-oxide + a reduced thioredoxin (EC 1.8.4.11; RXN-8668)
   enzyme: Peptide methionine sulfoxide reductase MsrA (EC 1.8.4.11), encoded by LMRG_01007
   enzyme: Peptide methionine sulfoxide reductase MsrB (EC 1.8.4.12), encoded by LMRG_02979
- a [protein]-L-methionine + an oxidized thioredoxin + H2O <=> a protein-L-methionine-(R)-S-oxide + a reduced thioredoxin (EC 1.8.4.12; 1.8.4.12-RXN)
   enzyme: Peptide methionine sulfoxide reductase MsrA (EC 1.8.4.11), encoded by LMRG_01007
   enzyme: Peptide methionine sulfoxide reductase MsrB (EC 1.8.4.12), encoded by LMRG_02979
- a [lipoyl-carrier protein] N6-dihydrolipoyl-L-lysine + NAD+ <=> a [lipoyl-carrier protein]-N6-lipoyl-L-lysine + NADH + H+ (EC 1.8.1.4; 1.8.1.4-RXN)
   enzyme: Dihydrolipoamide dehydrogenase of branched-chain alpha-keto acid dehydrogenase (EC 1.8.1.4), encoded by LMRG_00821
   enzyme: Dihydrolipoamide dehydrogenase of pyruvate dehydrogenase complex (EC 1.8.1.4), encoded by LMRG_00517
- L-methionine + an oxidized thioredoxin + H2O <=> L-methionine-(S)-S-oxide + a reduced thioredoxin (EC 1.8.4.11; RXN-8669)
   enzyme: Peptide methionine sulfoxide reductase MsrA (EC 1.8.4.11), encoded by LMRG_01007
